Organism: Streptococcus pyogenes M1 GAS
Source: RegPrecise 3
Regulator type: Transcription factor
Regulation mode: repressor
Size: 12 genes in 6 operons
Method: comparative genomics reconstruction; positions are relative to the first gene's start codon

Regulated operons:
Operon mgrA
  Site: CGATAATGATTCTAA at -157 (score 4.7)
  mgrA (SPy1531): Non-specific DNA-binding protein / Iron-binding ferritin-like antioxidant protein / Ferroxidase (EC 1.16.3.1)
Operon mntA-mntC-mntB
  Site: TTATAATGATTATTA at -124 (score 5.6)
  mntA (SPy0453): Manganese ABC transporter, substrate binding protein
  mntC (SPy0454): Manganese ABC transporter, ATP-binding protein
  mntB (SPy0456): Manganese ABC transporter, permease protein
Operon mntR
  Site: TAATAATCATTATAA at -36 (score 5.6)
  mntR (SPy0450): Manganese homeostasis transcriptional regulator MntR, DtxR family
Operon fhuA-fhuD-fhuB-fhuG
  Sites: TTAGAATGATTATCG at -228 (score 4.6); TTTTAATCATTCTAA at -206 (score 5.2)
  fhuA (SPy0386): Ferrichrome ABC transporter, ATP-binding protein
  fhuD (SPy0385): Ferrichrome ABC transporter, substrate-binding protein
  fhuB (SPy0384): Ferrichrome ABC transporter, permease protein 1
  fhuG (SPy0383): Ferrichrome ABC transporter, permease protein 2
Operon ahpC-ahpF
  Site: TTAGAATCATTTTAA at -154 (score 5.7)
  ahpC (SPy2079): Alkyl hydroperoxide reductase protein C (EC 1.6.4.-)
  ahpF (SPy2080): Alkyl hydroperoxide reductase protein F (EC 1.6.4.-)
Operon pmtA
  Sites: TTAGAATGTTTCTAA at -97 (score 5.4); TTAGAATTATTATAA at -64 (score 5.8)
  pmtA (SPy1434): Predicted cation transporting ATPase

Regulon: PerR regulon
Biological process: Iron homeostasis; Manganese homeostasis; Oxidative stress response
Effector: Iron ion, (Fe2+); Manganese ion, (Mn2+); Hydrogen peroxide
Regulator family: FUR
Regulator locus tag: SPy0187
Regulog: PerR - Streptococcaceae
